Pin-1 activation leads to Latent Transforming growth Factor beta expression
Key event relationship 2151, AOP-Wiki
Upstream event: Pin-1 activation
Downstream event: Latent Transforming growth Factor beta expression

Part of:
- Toll-like receptor 4 activation and peroxisome proliferator-activated receptor gamma inactivation leading to pulmonary fibrosis (AOP 347)